Dhap-at, Dihydroxyacetone phosphate acyltransferase (Drosophila melanogaster)

Lipid-related gene in the LIPID MAPS Proteome Database (LMP008888). Gene ID 53586. UniProt Q9VBQ6.

Synonyms: 8-1; CG4625; DHAP-AT; Dmel\CG4625; Gpat; GPAT
Map Location: 96E2-96E2
KEGG pathways: Glycerophospholipid metabolism; Peroxisome
Reactome pathways: Glycerophospholipid biosynthesis; Metabolism; Metabolism of lipids and lipoproteins; Peroxisomal lipid metabolism; Phospholipid metabolism; Plasmalogen biosynthesis; Synthesis of PA
GO function: glycerol-3-phosphate O-acyltransferase activity (IEA); glycerone-phosphate O-acyltransferase activity (IEA)
GO process: ether lipid biosynthetic process (IEA)
GO component: peroxisome (ISM)
Domains: Dihydroxyacetone phosphate acyltransferase; Glycerol-3-phosphate O-acyltransferase/Dihydroxyacetone phosphate acyltransferase; Phospholipid/glycerol acyltransferase